Organism: Homo sapiens
Source: DisGeNet, disease

Members (991):
- A1BG, ABCA1, ABCA13, ABCB1, ACE, ACHE, ACOT6, ACP1, ACSL4, ACSL6, ACSM1, ACTB, ACTR2, ADAM12, ADAMTS12, ADAMTS3, ADAMTSL3, ADARB1, ADCY7, ADCYAP1, ADCYAP1R1, ADGRF4, ADK, ADM, ADNP, ADNP2, ADORA1, ADORA2A, ADRA1A, ADRA2A, ADRB3, ADSS2, AFG2A, AGA, AGER, AGXT2, AHI1, AHI1-DT, AKAP5, AKR1A1, AKT1, ALDH1A1, ALDH1A2, ALDH3A1, ALDH3B1, ALK, ALOX12, ALS2CL, AMACR, AMBRA1
- ANK3, ANKK1, AP3M1, APBA2, APC, APOA4, APOD, APOE, APOH, APOL2, APOL4, AQP4, AR, ARC, ARHGAP1, ARHGAP18, ARHGAP32, ARHGEF11, ARRB2, ARVCF, ASAH1, ASTN2, ATF4, ATM, ATP2A2, ATXN2, AUTS2, AVP, AVPR1A, B2M, B3GAT1, B3GAT2, B3GNT2, BACE1, BAG1, BCL11A, BCL2, BCL9, BDNF, BECN1, BHLHE40, BID, BIK, BLOC1S1, BLOC1S3, BRAP, BRCA1, BRCA2, BRD1, BSG
- BTBD9, BTC, BTG1, C1QA, C1QB, C1QTNF3, C4BPA, C4BPB, C9orf72, CABIN1, CACNA1B, CACNA1C, CACNA1F, CACNB2, CACNG2, CACNG5, CACNG8, CADPS2, CALB1, CALM1, CALY, CAMK2B, CAMKK2, CARTPT, CASP3, CASP4, CAV1, CBLIF, CBS, CCDC137, CCDC68, CCDC86, CCK, CCKAR, CCL2, CCNA2, CCND1, CCND2, CCR5, CD14, CD163, CD48, CD99, CDC25C, CDC42, CDC42EP3, CDC42SE2, CDK16, CDK5, CDK5R1
- CDKN1C, CEACAM21, CELF2, CELSR1, CETN1, CFAP65, CGNL1, CHAT, CHD4, CHEK1, CHGA, CHGB, CHI3L1, CHL1, CHRFAM7A, CHRM1, CHRM2, CHRM4, CHRM5, CHRNA3, CHRNA4, CHRNA5, CHRNA7, CHRNB2, CKB, CLDN11, CLDN5, CLOCK, CLU, CLVS2, CMYA5, CNIH3, CNNM2, CNP, CNPPD1, CNR1, CNR2, CNTF, CNTNAP2, COL3A1, COMT, CP, CPLX1, CPLX2, CREB1, CREBBP, CREM, CRH, CRMP1, CRP
- CRYZ, CSF2, CSF2RA, CSF2RB, CSMD1, CSMD2, CSNK1D, CSNK1E, CSPG5, CTCF, CTLA4, CTNNA2, CTNNB1, CTNND2, CTRL, CTSK, CTXN3, CYFIP1, CYP1A2, CYP26B1, CYP26C1, CYP2D6, CYP2E1, CYP3A4, CYP3A5, DAAM2, DAO, DAOA, DAZAP1, DBI, DBN1, DCC, DCDC2, DCLK1, DDC, DDO, DDR1, DGCR2, DGCR6, DGCR8, DGKH, DICER1, DIO3, DISC1, DIXDC1, DKK3, DKK4, DLG1, DLG2, DLG3
- DLG4, DLGAP1, DLGAP2, DLL4, DLX1, DNM1, DNMT1, DNMT3B, DNMT3L, DOCK4, DPYD, DRD1, DRD2, DRD3, DRD4, DROSHA, DTNBP1, DUSP6, DYM, EDEM2, EFCAB11, EFNB2, EGF, EGR1, EGR2, EGR3, EGR4, EIF2S1, EIF5, ELAVL2, ELOVL5, EML5, EMX2, EN1, EN2, ENO2, ENTPD4, ERBB3, ERBB4, ERVK-18, ERVK-8, ERVW-1, ESAM, ESR1, ESR2, ESS2, ETNPPL, F2, FAAH, FABP3
- FABP5, FABP7, FADS1, FADS2, FAM3D, FAS, FASTKD5, FBP1, FBXL21P, FBXO45, FCGR2A, FEZ1, FGF2, FGFR1, FGFR2, FHIT, FLNB, FMR1, FN1, FOLH1, FOXP2, FSTL1, FUT8, FXYD1, FXYD6, FYN, FZD3, GABARAP, GABBR1, GABRA1, GABRA4, GABRA5, GABRA6, GABRB1, GABRB2, GABRB3, GABRD, GABRG2, GABRR1, GAD1, GAD2, GAP43, GAS2L1, GC, GCH1, GCLC, GCLM, GDNF, GEMIN4, GFAP
- GFRA1, GFRA2, GFRA3, GHRL, GJA5, GJA8, GJD2, GLO1, GLRA2, GLS, GLS2, GLUL, GNAL, GNAO1, GNAS, GNB1L, GNB3, GNPAT, GPM6A, GPR153, GPR50, GPR78, GPS1, GPX1, GRB10, GRB2, GRIA1, GRIA2, GRIA3, GRIA4, GRID1, GRIK1, GRIK2, GRIK3, GRIK4, GRIK5, GRIN2A, GRIN2B, GRIN2C, GRIN2D, GRIN3A, GRIP1, GRK3, GRK6, GRM1, GRM2, GRM3, GRM4, GRM5, GRM7
- GRM8, GRN, GSK3A, GSK3B, GSN, GSS, GSTA1, GSTM1, GSTM2, GSTP1, GSTT1, GSTT2, H1-4, H1-5, H2AX, H2BC11, HAGH, HAPLN3, HCAR2, HCAR3, HCRTR1, HDAC1, HDAC2, HDAC3, HDAC4, HDAC9, HERC2, HFE, HHAT, HINT1, HK1, HLA-A, HLA-B, HLA-C, HLA-DPB1, HLA-DQB1, HLA-DRB1, HLA-E, HMGA1, HMOX1, HNRNPA3, HOMER1, HOMER2, HP, HPGDS, HPS4, HRH1, HRH2, HSPA12A, HSPA1A
- HSPA1B, HSPA1L, HSPA9, HTR1A, HTR1D, HTR1F, HTR2A, HTR2C, HTR3A, HTR3B, HTR3D, HTR3E, HTR4, HTR5A, HTR6, HTR7, ICAM1, IDE, IFNG, IFNL3, IGF2, IGF2BP2, IL10, IL10RA, IL12B, IL17C, IL18, IL18R1, IL19, IL1A, IL1B, IL2, IL2RA, IL2RG, IL3, IL3RA, IL4, IL6, IL6R, IMPA2, INPP5A, IPO5, ITGA8, ITGAM, ITGB3, ITIH1, ITIH3, JAG1, JAG2, JARID2
- JUN, KAT8, KCNB1, KCNH1, KCNH2, KCNH6, KCNJ10, KCNJ3, KCNN3, KCNQ2, KCNQ3, KCNS3, KCTD12, KDM2B, KDR, KIF17, KIF2A, KLF12, KLF5, KLK8, KMO, KMT2A, KPNA1, KPNA3, KREMEN1, LAMA1, LAMA2, LARS2, LASP1, LCN2, LEP, LHX6, LIFR, LILRB1, LINC02694, LMAN2L, LMOD2, LMX1A, LMX1B, LPAR1, LPL, LRP1, LRP2, LRP8, LRRK2, LRRTM1, LSAMP, LTA, LYRM4, MAD1L1
- MAG, MAGEC1, MAGEL2, MAGI1, MAGI2, MAOA, MAOB, MAP2, MAP2K7, MAP6, MAPK1, MAPK14, MAPK3, MAPK8, MARK2, MBD2, MBNL1, MBP, MC5R, MCAT, MCHR1, MCHR2, MCTP2, MDGA1, MDH1, MDK, ME2, MED12, MED15, MEGF10, MET, MICB, MIF, MIR17HG, MLC1, MMP3, MMP9, MOBP, MOG, MPC2, MPZL1, MSRA, MSRB1, MSS51, MT-ATP6, MT-ND4, MTHFD1, MTHFR, MTNR1A, MTNR1B
- MTOR, MTR, MYH9, MYO16, MYO5B, MYO9B, MYT1L, NALCN, NAV1, NAV2, NCAM1, NCAN, NCS1, NDE1, NDEL1, NDP, NDST3, NDUFS1, NDUFS7, NDUFV1, NDUFV2, NEFL, NEUROG1, NFASC, NGFR, NKAPL, NLGN1, NLGN2, NNMT, NOS1, NOS1AP, NOTCH4, NPAS1, NPAS2, NPAS3, NPAS4, NPRL2, NPS, NPSR1, NPTN, NPY, NPY1R, NQO1, NQO2, NR2E1, NR3C1, NR4A2, NRG1, NRG3, NRGN
- NRIP1, NRN1, NRXN1, NRXN2, NRXN3, NSF, NTF3, NTNG1, NTNG2, NTRK1, NTRK2, NTRK3, NTS, NTSR1, NUFIP2, NUMBL, OFCC1, OLIG2, OPA1, OPCML, OPRK1, OPRM1, OR4C46, OTX2, OXSR1, OXT, OXTR, PADI2, PADI4, PAFAH1B1, PAG1, PAH, PAK2, PALB2, PANK2, PANX2, PARL, PAWR, PAX6, PBRM1, PCDH17, PCDH8, PCK1, PCM1, PCNT, PDE4A, PDE4B, PDE4D, PDE7B, PDGFRB
- PDIK1L, PDLIM5, PDYN, PDZK1, PEMT, PER3, PEX19, PGBD1, PHB1, PHOX2B, PI4K2B, PI4KA, PICK1, PIK3C3, PIK3CA, PIK3CB, PINK1, PIP4K2A, PIP4K2C, PITPNM1, PITX3, PKNOX2, PLA2G1B, PLA2G4A, PLA2G4B, PLA2G4C, PLA2G4D, PLA2G6, PLA2G7, PLAA, PLAT, PLCB1, PLCL2, PLEKHA6, PLG, PLLP, PLP1, PLSCR4, PLXNA2, PML, PMP2, PNOC, PNPO, PON1, PPARA, PPARG, PPARGC1A, PPIA, PPP1R1B, PPP1R9B
- PPP2R2B, PPP3CC, PPP3R1, PRDX6, PRKCA, PRL, PRODH, PRODH2, PRSS16, PSAT1, PSD, PSD3, PSEN2, PTGDS, PTGER3, PTGS1, PTGS2, PTPN1, PTPN21, PTPN5, PTPN6, PTPRA, PTPRZ1, PVALB, QKI, R3HDML, RAI1, RANBP1, RANBP9, RAPGEF5, RAPGEF6, RARA, RASD2, RB1CC1, RBP1, RCBTB1, RELA, RELN, REST, RETREG2, RGS10, RGS12, RGS2, RGS5, RGS9, RHD, RIMS2, RIMS3, RTKN2, RTN4
- RTN4R, S100A9, S100B, SAP30BP, SAT1, SBNO1, SBNO2, SCGB1A1, SDCCAG8, SDF4, SDHA, SELENBP1, SEMA3A, SEMA3D, SEPTIN11, SEPTIN7, SERPINI1, SETD1A, SETDB1, SH3PXD2A, SHANK1, SHANK3, SHMT1, SHOX2, SIGMAR1, SIRPB1, SIRT1, SIRT5, SLC12A2, SLC12A5, SLC17A6, SLC17A7, SLC18A1, SLC18A2, SLC1A1, SLC1A2, SLC1A3, SLC1A4, SLC1A5, SLC1A6, SLC23A3, SLC25A1, SLC25A12, SLC25A27, SLC26A7, SLC26A8, SLC30A3, SLC30A8, SLC32A1, SLC38A2
- SLC6A1, SLC6A11, SLC6A12, SLC6A13, SLC6A2, SLC6A3, SLC6A4, SLC6A5, SLC6A9, SLC7A10, SLIT3, SMAD5, SMARCA2, SNAP29, SNCB, SNX31, SOCS2, SOD1, SOD2, SOX10, SOX5, SOX6, SP1, SP4, SPTBN2, SRD5A2, SREBF1, SREBF2, SRGAP3, SRR, SRSF1, SRSF10, SST, ST3GAL1, ST6GALNAC1, ST8SIA2, ST8SIA4, STH, STON2, STX1A, STXBP1, SULT4A1, SV2A, SYN1, SYN2, SYN3, SYNGAP1, SYNGR1, SYP, SYT11
- TAAR1, TAC1, TACR1, TACR3, TAP1, TAP2, TAPBP, TBP, TBX1, TCF4, TCF7L2, TCP1, TDO2, TEKT5, TENM4, TET1, TF, TFAP2A, TGFB1, TGFBR2, TGM2, THBS1, TIMP4, TLR2, TLR3, TLR4, TMEM245, TMSB10, TNF, TNFRSF1A, TNFRSF1B, TNFSF13, TNIK, TNXB, TOP3B, TP53, TPH1, TPH2, TPI1, TPT1, TRAK1, TREM1, TRMT2A, TRPM1, TRRAP, TSNARE1, TSNAX, TSPAN18, TSPAN8, TTR
- TXNDC5, TYR, TYROBP, UCP2, UFD1, UGT1A3, UHMK1, ULK4, UNC5C, USP46, VAMP1, VAMP2, VAMP7, VDR, VEGFA, VGF, VIP, VIPR2, VLDLR, VPS35, VPS39, VRK2, VSNL1, WDR11, WNK3, WNK4, WNT2, XBP1, XRCC1, XRCC4, YWHAE, YWHAH, ZDHHC8, ZIC2, ZKSCAN4, ZNF480, ZNF530, ZNF565, ZNF74, ZNF804A, ZSCAN31

Category: Schizophrenia